Organism: Mus musculus
Assembly: Homotetramer

Components:
- Ryr2 (Ryanodine receptor 2, UniProt E9Q401), 4 copies

Ligands: Calmodulin (P62204).; FKBP1A (P26883).; ASPH (Q8BSY0).; Calcium ions (Ca+2) (CHEBI:29108).; ATP (CHEBI:15422). .; Magnesium ions (Mg+2) (CHEBI:18420).; S100A1 (P56565).; Sorcin (Q6P069); FKBP1B (Q9Z2I2); CaMKIId (Q6PHZ2); Homer-1c (or VESLl-1L) (Q9Z2Y3-1)
Rhea reactions: RHEA:29671
Evidence: physical interaction evidence used in manual assertion (ECO:0000353); intact:EBI-9542541
References: PMID 15276012, PMID 16084392, PMID 22822064, PMID 20961976, PMID 18003898

Complex: Ryanodine 2 complex
Complex Portal accession: CPX-3137
Also called: cardiac muscle ryanodine receptor complex; cardiac muscle ryanodine receptor-calcium release channel complex; Type 2 ryanodine receptor complex

A large homotetrameric intracellular calcium channel predominantly of the cardiac muscle that is crucial for excitation-contraction (E-C) coupling. Following the depolarization of the transverse tubule (T-tubule) membrane, RyR2 opening releases Ca2+ stored in the sarcoplasmic reticulum (SR) into the myoplasm. This increase of cytoplasmic Ca2+ triggers the interaction of actin and myosin that causes contraction of the cardiac muscle fibers. The E-C coupling in cardiac muscle involves RyR2 calcium release triggered by Ca2+ influx due to activation of the L-type calcium channel Cav1.2 (CPX-3194). RyR2 is required for heart development. Aberrant channel activation can lead to cardiac arrhythmia. RyR2 is also shown to play a role in beta cells survival in vitro. RyR2 physically interacts with various other proteins, small molecules and ions that modulate its activity: Low Ca+2 concentration activates RyR2, by binding to specific high-affinity Ca+2 sites. High Ca+2 concentration inhibits RyR2, by binding to less specific low-affinity Ca+2 sites. PKA binds to RyR2 altering the gating. S100A1 binding enhances the open probability of RyR2. ASPH and ATP stimulates RyR2 channel activity. Magnesium ions (Mg+2) inhibits the RyR2 channel activity. Homer-1c binding inhibits RyR2 channel opening. Calmodulin binding may inhibit open basal probability and alter the Ca-dependent activation of RyR2. FKBP binding is believed to physically stabilize the coordinated gating of the four RyRs in one RyR homotetramer and may be involved in the physical coupling between RyR tetramers. Binding to Sorcin decreases open channel probability. CaMKIId binds and phosphorylates RyR2 strongly activating Ca2+ release during both diastole and systole. An immunoprecipitation study of recombinant heterologously expressed RyRs provided evidence that RyR2 could form heterotetramers with RyR1 and RyR3. However, the presence of native tissue RyR heterotetramers has not been reported yet.

Properties: The functional form of the Ryr2 calcium channel is a 30 S homotetramer of negatively charged and cooperatively coupled subunits of high molecular weight. MW (tetramer) > 2MDa The calcium release channel activity resides in the C-terminal region while the remaining part of the protein constitutes the foot structure spanning the junctional gap between the sarcoplasmic reticulum (SR) and the T-tubule. The basic architecture can be described as a mushroom, with a large cup representing ~80% of the volume located in the cytoplasm and the stalk crossing the membrane into the SR/ER lumen. The large cytoplasmic domain is the site of interactions with a large number of the modulators of channel activity. Specifically, the corners of the cytoplasmic area, also called clamps, are the sites of interactions with modulators. RyRs are arrayed in the SR and the clamps are likely to participate in intermolecular interactions with neighbouring RyRs. The large cytoplasmic domain is also the site of mutations that underlie the RyR channelopathies.

Gene Ontology: regulation of cardiac muscle contraction by regulation of the release of sequestered calcium ion (GO:0010881); Purkinje myocyte to ventricular cardiac muscle cell signaling (GO:0086029); cardiac muscle hypertrophy (GO:0003300); regulation of heart rate (GO:0002027); calcium ion export (GO:1901660); calmodulin binding (GO:0005516); ryanodine receptor complex (GO:1990425); calcium ion binding (GO:0005509); ryanodine-sensitive calcium-release channel activity (GO:0005219); calcium ion transmembrane transport (GO:0070588); sarcomere (GO:0030017); cellular response to caffeine (GO:0071313)